Class: protein

Ligands:
- Approved drug: casirivimab (antibody, binding; pIC50 10.2; sars-cov-2; PMID 32540901)
- Approved drug: cilgavimab (antibody, binding, selective; sars-cov-2; PMID 32668443)
- Approved drug: imdevimab (antibody, binding, selective; pIC50 9.6; sars-cov-2; PMID 32540901)
- Approved drug: regdanvimab (antibody, binding; pKd 10.6; sars-cov-2; PMID 33436577)
- Approved drug: sipavibart (antibody, binding; sars-cov-2; PMID 39143811)
- Approved drug: sotrovimab (antibody, binding; sars-cov-2)
- Approved drug: tixagevimab (antibody, binding, selective; sars-cov-2; PMID 32668443)
- Approved drug: heparin (binding; pKd 10.1; sars-cov-2; PMID 32653452)
- Approved drug: heparin (binding; pKd 6.3; sars-cov; PMID 32653452)
- Approved drug: heparin (binding; pKd 9.0; mers-cov; PMID 32653452)
- CR3022 (antibody, binding; pKd 8.2; sars-cov-2; PMID 32065055)
- PiN-21 (antibody, binding; pKd 12.0; sars-cov-2; PMID 33154108)
- bamlanivimab (antibody, binding, selective; sars-cov-2)
- bebtelovimab (antibody, binding; pKd 9.7-10.1; sars-cov-2; PMID 33972947)
- etesevimab (antibody, binding, selective; sars-cov-2)
- mAb 4A8 (antibody, binding; pKd 7.0; sars-cov-2)
- masavibart (antibody, binding; pKd 9.9; sars-cov-2; PMID 34960695)
- EK-1 (inhibitor, binding; sars-cov; PMID 30989115)
- EK-1-C4 (inhibitor, binding; sars-cov-2; PMID 32231345)
- LCB1 (binding; pKd 9.0; sars-cov-2; PMID 32907861)
- LCB3 (binding; pKd 9.0; sars-cov-2; PMID 32907861)
- SI5α-b (binding; sars-cov-2; PMID 34180984)
- alunacedase alfa (binding; sars-cov-2)
- ensovibep (binding, selective; sars-cov-2)

Target: CoV Spike glycoprotein
Family: Coronavirus (CoV) proteins